Organism: Pseudomonas aeruginosa (strain LESB58)

Sub-pathway: GMP from XMP (L-Gln route)
Step 1 of 1: GMP synthase [glutamine-hydrolyzing], gene guaA (PLES_12051), UniProt B7UXJ9, EC 6.3.5.2
  XMP + L-glutamine + ATP + H2O = GMP + L-glutamate + AMP + diphosphate + 2 H(+) [RHEA:11680]
  Function: Catalyzes the synthesis of GMP from XMP.
  Evidence for the pathway: by sequence model

Pathway: GMP biosynthesis (purine metabolism) in Pseudomonas aeruginosa (strain LESB58).
